Complex: Heterotrimeric G protein complex (GNAI1, GNB2, GNG13)
Species: Homo sapiens
Database: CORUM
Synonyms: GNAI1-GNB2-GNG13 complex; G protein alpha-beta-gamma trimer; G-protein alphai1-beta2-gamma13 complex
Functions: heterotrimeric G-protein complex; signal transduction; regulation of G protein-coupled receptor signaling pathway
Cell line: Sf9 cells
Purification: coimmunoprecipitation
Reference: PMID 25733868

Subunits (3):
- GNAI1 (G protein subunit alpha i1): Guanine nucleotide-binding protein G(i) subunit alpha-1
- GNG13 (G protein subunit gamma 13): Guanine nucleotide-binding protein G(I)/G(S)/G(O) subunit gamma-13
- GNB2 (G protein subunit beta 2): Guanine nucleotide-binding protein G(I)/G(S)/G(T) subunit beta-2
